S-adenosyl-L-methionine biosynthesis in Listeria monocytogenes serotype 4b (strain F2365)

Class: Amino-acid biosynthesis

Sub-pathway: S-adenosyl-L-methionine from L-methionine
Step 1 of 1: S-adenosylmethionine synthase, gene metK (LMOf2365_1688), UniProt Q71Z03, EC 2.5.1.6
  L-methionine + ATP + H2O = S-adenosyl-L-methionine + phosphate + diphosphate [RHEA:21080]
  Cofactors: Mg(2+), K(+)
  Location: Cytoplasm
  Evidence for the pathway: by sequence model
